Spermidine biosynthesis in Helicobacter acinonychis (strain Sheeba)

Class: Amine and polyamine biosynthesis

Sub-pathway: spermidine from putrescine
Step 1 of 1: Polyamine aminopropyltransferase, gene speE (Hac_1202), UniProt Q17WL9, EC 2.5.1.16
  S-adenosyl 3-(methylsulfanyl)propylamine + putrescine = S-methyl-5'-thioadenosine + spermidine + H(+) [RHEA:12721]
  Location: Cytoplasm
  Evidence for the pathway: by sequence model
